# Ncor1, nuclear receptor co-repressor 1 (Mus musculus)

Lipid-related gene in the LIPID MAPS Proteome Database (LMP003488). Gene ID 20185. UniProt Q5RIM6, Q5PRE9, Q8BK32.

Synonyms: 5730405M06Rik; A230020K14Rik; N-CoR; RIP13; Rxrip13; mKIAA1047
Map Location: 11 B2 11
GO function: chromatin binding (IEA); DNA binding (IDA); histone deacetylase regulator activity (IDA); retinoic acid receptor binding (IDA); retinoid X receptor binding (IDA); sequence-specific DNA binding (IDA); sequence-specific DNA binding transcription factor activity (IDA); thyroid hormone receptor binding (IDA); transcription corepressor activity (IGI)
GO process: CD4-positive, CD25-positive, alpha-beta regulatory T cell differentiation (IMP); cholesterol homeostasis (IMP); circadian regulation of gene expression (IGI); definitive erythrocyte differentiation (IMP); negative regulation of phosphatidylinositol 3-kinase signaling (IMP); negative regulation of transcription, DNA-templated (IDA); negative regulation of transcription from RNA polymerase II promoter (IMP); positive regulation of histone deacetylation (IDA); regulation of multicellular organism growth (IGI); regulation of transcription from RNA polymerase II promoter (IGI); thalamus development (IMP)
GO component: cytoplasm (IDA); nucleus (IDA); transcriptional repressor complex (IPI); transcription factor complex (IPI)
Domains: Homeodomain-like; SANT domain; SANT/Myb domain